MNXR120419: stipitatonate decarboxylase

Reaction: CO2 (MNXM13) + puberulate (MNXM168939) + H(+) (MNXM1) = Puberulic acid (MNXM168940) + H2O (WATER)
Mass and charge balanced.
Compounds:
- CO2 (MNXM13; chebi:16526), CO2, charge 0, SMILES O=C=O
- puberulate (MNXM168939; metacycM:CPD-18154), C8H5O6, charge -1, SMILES O=C([O-])C1=CC(=O)C(O)=C(O)C(O)=C1
- H(+) (MNXM1; mnx:PROTON), H, charge 1, SMILES [H+]
- Puberulic acid (MNXM168940; chebi:205771), C9H4O7, charge 0, SMILES O=C1C=C2C(=O)OC(=O)C2=C(O)C(O)=C1O
- H2O (WATER; mnx:WATER), H2O, charge 0, SMILES [H]O[H]
EC numbers: 4.1.1.60 (stipitatonate decarboxylase)

The same reaction in each source database:
- MetaCyc RXN-16832: puberulonate + H2O = puberulate + CO2 + H+
- ModelSEED rxn40780: H2O + 4,5,6-trihydroxy-3-oxo-1,4,6-cycloheptatriene-1-carboxylate = CO2 + puberulate
